TBXAS1
Organism: Homo sapiens

Complexes listed under this subunit:
- ThromboxaneA2_byTBXAS1: TBXAS1 [CellChatDB, CellPhoneDB]